Pathway figure: Figure illustrates how various molecular factors drive TAM polarization and chemoresistance in the OC microenvironment
Paper: The role of macrophage polarization in ovarian cancer: from molecular mechanism to therapeutic potentials. Chenchen Xu, et al. Front Immunol. 2025;16(NA). PMC12052780, F4
Candidate Homo sapiens genes, from OCR of the figure and alias matching: CPNE1, IGF2BP2, FGF9, RHOA, POSTN, ADM, FPR2, GATA3, KLF6, ST3GAL3

Caption: The figure illustrates how various molecular factors drive TAM polarization and chemoresistance in the OC microenvironment. pGSN, secreted by OC cells, promotes chemoresistance by inhibiting M1 macrophages’ anti-tumor functions and favoring M2 dominance. FPR2 activates RhoA, enhancing cell migration and fostering an immunosuppressive M2-supporting environment. GATA3, highly expressed in HGSOC, promotes M2 polarization, aiding tumor growth and chemoresistance. St3gal3 supports immune evasion by increasing M2 macrophages, while ADM drives M2 polarization through RhoA signaling. TRAIL, on the other hand, induces M1 polarization, boosting anti-tumor immunity. CPNE1 and POSTN further increase M2 prevalence, supporting tumor progression. Various ncRNAs (miR-21, miR-141-3p, miR-217, LncRNA-Xist) and circITGB6 regulate polarization and chemoresistance by targeting key pathways, with miR-21 enhancing M2-related chemoresistance via PI3K/AKT. These factors collectively establish a tumor-promoting environment, revealing potential therapeutic targets to improve OC treatment
